Exchange in Escherichia coli O26:H11 str. 11368
Subsystem of iECO26_1355, a genome-scale metabolic model of Escherichia coli O26:H11 str. 11368. It holds 5 reactions and 6 genes.

reaction | equation | compartment | EC | gene rule | PMID
O-acetyl-L-serine sulfhydrylase | O-Acetyl-L-serine + Thiosulfate -> Acetate + S-Sulfo-L-cysteine | cytosol | 2.5.1.47 | cysM | -
Glutathione peridoxase | 2 Reduced glutathione + Hydrogen peroxide -> Oxidized glutathione + 2 H2O | cytosol | 1.11.1.9 | btuE | -
2-hydroxyhepta-2,4-diene-1,7-dioate isomerase | 2-Hydroxyhepta-2-4-dienedioate <-> 2-Oxohept-3-ene-1,7-dioate | cytosol | - | hpcE | -
Diguanylate cyclase | 2 GTP -> Cyclic diguanosine monophosphate + 2 Diphosphate | cytosol | - | lsrD or lsrC | -
Agmatine/putrescine antiporter (periplasm) | Agmatine [periplasm] + Putrescine [cytosol] <-> Agmatine [cytosol] + Putrescine [periplasm] | several | - | pheP | -

Genes: cysM, btuE, hpcE, lsrD, lsrC, pheP